Dusp16: innate immunity interactions
Curated in InnateDB. Organism: Mus musculus.

- Complex of 3 interactors (transcriptional regulation; Dusp16 dna). chromatin immunoprecipitation assay, keratinocyte, PMID 17846422
- Prdm1 physically interacts with Dusp16 (physical interaction; Dusp16 dna). chromatin immunoprecipitation assays, keratinocyte, keratinocyte, PMID 17846422